Terpene Mini-Path, a New Promising Alternative for Terpenoids Bio-Production
The Terpene Mini-Path, a New Promising Alternative for Terpenoids Bio-Production. Julie Couillaud, et al. Genes (Basel). 2021 Dec;12(12):1974. PMC8701039, SF1

Simplified biosynthetic scheme of terpene biosynthesis with a special focus put on taxol biosynthesis. It should be noted that, in plants, diterpenoids (such as taxol) arise mainly from the plastidial MEP pathway.
